Phosphatidylethanolamine biosynthesis in Delftia acidovorans (strain DSM 14801 / SPH-1)

Class: Phospholipid metabolism

Sub-pathway: phosphatidylethanolamine from CDP-diacylglycerol
Step 2 of 2: Phosphatidylserine decarboxylase proenzyme, gene psd (Daci_4660), UniProt A9C3H8, EC 4.1.1.65
  a 1,2-diacyl-sn-glycero-3-phospho-L-serine + H(+) = a 1,2-diacyl-sn-glycero-3-phosphoethanolamine + CO2 [RHEA:20828]
  Cofactors: pyruvate
  Location: Cell membrane; Peripheral membrane protein
  Evidence for the pathway: by sequence model
